MBD4
Type: protein
Organism: Homo sapiens
Identifier: O95243
Protein name: Methyl-CpG-binding domain protein 4

Curated causal relations that act on it:
ERBB2 (Receptor tyrosine-protein kinase erbB-2) up-regulates the activity of MBD4 by phosphorylation.
  Evidence (PMID 22964581; Homo sapiens): Importantly, we found that overexpression of HER2 alone is sufficient to induce MED1 phosphorylation at Thr (1032), a key site that is known to be critical for its functions, whereas blockage of HER2 or its downstream MAP kinase diminishes its phosphor ylation levels in these cells.

PKC (protein family: PRKCG, PRKCB, PRKCA, PRKCH, PRKCI, PRKCE, PRKCQ, PRKCZ, PRKCD) up-regulates the activity of MBD4 by phosphorylation at Ser262 (SGFVQSDsKRESVCN), Ser165 (CSMAALTsHLQNQSN).
  Evidence (PMID 23195996): Phosphorylation of MBD4 promotes 5-meC glycosylase activity Further evidence emerged to support the involvement of MBD4 in active demethylation. Protein-kinase C phosphorylation of MBD4 at two specific serine residues (165 and 262) following parathyroid hormone stimulation was shown to promote demethylation within the CYP27B1 gene promoter [12]

PRKCA (Protein kinase C alpha type) up-regulates the activity of MBD4 by phosphorylation at Ser165 (CSMAALTsHLQNQSN), Ser262 (SGFVQSDsKRESVCN).
  Evidence (PMID 23195996): Phosphorylation of MBD4 promotes 5-meC glycosylase activity Further evidence emerged to support the involvement of MBD4 in active demethylation. Protein-kinase C phosphorylation of MBD4 at two specific serine residues (165 and 262) following parathyroid hormone stimulation was shown to promote demethylation within the CYP27B1 gene promoter [12]

SAE1/SAE2 complex (complex: SAE1, UBA2) up-regulates the activity of MBD4 by sumoylation at Lys215 (TSTHLLLkEDEGVDD), Lys377 (HLHTDILkRGSEMDN), Lys137 (KNGETSLkPEDFDFT).
  Evidence (PMID 31476572): MBD4 is sumoylated at three main sites: K137, K215 and K377. Sumoylation increases the G:T repair activity of MBD4 in cell extracts. we conducted an in vitrosumoylation assay, employing recombinant activating E1 (Aos1-Uba2) and conjugating E2 (Ubc9) enzymes, along with recombinant YFP-SUMO1 and MBD4 or, as positive control for sumoylation, TDG (Fig. 2D). These results indicate that MBD4 is sumoylated in vivo and in vitro.

UBE2I (SUMO-conjugating enzyme UBC9) up-regulates the activity of MBD4 by sumoylation at Lys215 (TSTHLLLkEDEGVDD), Lys137 (KNGETSLkPEDFDFT), Lys377 (HLHTDILkRGSEMDN).
  Evidence (PMID 31476572): MBD4 is sumoylated at three main sites: K137, K215 and K377. Sumoylation increases the G:T repair activity of MBD4 in cell extracts. we conducted an in vitrosumoylation assay, employing recombinant activating E1 (Aos1-Uba2) and conjugating E2 (Ubc9) enzymes, along with recombinant YFP-SUMO1 and MBD4 or, as positive control for sumoylation, TDG (Fig. 2D). These results indicate that MBD4 is sumoylated in vivo and in vitro.

CDK7 (Cyclin-dependent kinase 7) down-regulates the activity of MBD4 by phosphorylation.
  Evidence (PMID 31466944; Homo sapiens): The mechanistic basis for the phase-separation of MED1 is not well understood, and we hypothesize that this may be due to the phosphorylation of MED1 by CDK7 in response to growth stimuli or nuclear translocation of steroid hormone receptors, such as AR. Together, we demonstrate that CDK7 inhibition selectively targets MED1 mediated, AR dependent oncogenic transcriptional amplification, thus representing a potential new approach for the treatment of CRPC.